Organism: Homo sapiens

Regulation collected from pathway and interaction resources:
NPFF (Pro-FMRFamide-related neuropeptide FF) activates [this gene product] [CellChatDB, CellPhoneDB, CellTalkDB, Fantom5, Guide2Pharma, HPMR, HPRD, Ramilowski2015, SIGNOR, STRING, Wang, connectomeDB2020, iTALK, scConnect; PMID 10851242, 11024015, 11325787, 12421602, 12609745]
NPVF (Pro-FMRFamide-related neuropeptide VF) activates [this gene product] [CellChatDB, CellTalkDB, Fantom5, Guide2Pharma, KEGG, Ramilowski2015, connectomeDB2020, iTALK, scConnect; PMID 12242085, 12421602, 29106375, 12]
NPY (Pro-neuropeptide Y) acts on [this gene product] [CellTalkDB, Cellinker, Fantom5, HPRD, Ramilowski2015, connectomeDB2020, iTALK; PMID 12609745, 11325787]
GRK2 (G protein-coupled receptor kinase 2) acts on [this gene product] [PhosphoSite; PMID 25326382]
HCRT (Hypocretin neuropeptide precursor) acts on [this gene product] [CellTalkDB, Cellinker, Fantom5, HPRD, Ramilowski2015, connectomeDB2020, iTALK; PMID 12609745]
Phosphorylation at Thr516 by GRK2 [PhosphoSite]
Phosphorylation at Thr517 by GRK2 [PhosphoSite]
Phosphorylation at Ser519 by GRK2 [PhosphoSite]
Phosphorylation at Ser520 by GRK2 [PhosphoSite]

Intercellular roles and location: cell surface, extracellular, intracellular, plasma membrane, plasma membrane transmembrane, receptor, transmembrane

Target: NPFFR2
Identifier: Q9Y5X5
Protein name: Neuropeptide FF receptor 2